Type: synthetic organic

Targets:
1. dihydroorotate dehydrogenase (quinone) [DHODH] (inhibitor, inhibition; pIC50 4.0; human; PMID 27641613)
2. dihydroorotate dehydrogenase (quinone) [Dhodh] (inhibitor, inhibition; pIC50 4.0; rat; PMID 27641613)
3. dihydroorotate dehydrogenase (quinone) [Dhodh] (inhibitor, inhibition; pIC50 4.0; mouse; PMID 27641613)
4. Plasmodium falciparum dihydroorotate dehydrogenase (inhibitor, inhibition, selective; pIC50 7.0; plasmodium vivax; PMID 27641613)
5. Plasmodium falciparum dihydroorotate dehydrogenase (inhibitor, inhibition, selective; pIC50 7.3; plasmodium falciparum; PMID 27641613)
6. Plasmodium falciparum dihydroorotate dehydrogenase (pEC50 6.7; plasmodium vivax; PMID 27641613)
7. Plasmodium falciparum dihydroorotate dehydrogenase [DHODH] (pEC50 7.4; plasmodium falciparum 3d7; SYBR Green incorporation (48h assay); PMID 27641613)
8. Plasmodium falciparum dihydroorotate dehydrogenase [DHODH] (pEC50 7.8; plasmodium falciparum 3d7; SYBR Green incorporation (72h assay); PMID 27641613)

Ligand: DSM421